Type: protein
Organism: Homo sapiens

Curated causal relations that act on it:
- LMNA (Prelamin-A/C) up-regulates the activity of [this protein] by relocalization.
  Evidence (PMID 16380439; Homo sapiens, HeLa cell): In the case of [this protein], there is some evidence that A-type lamins might contribute to [this protein] localization in the INM. We report that an interaction between subunits of the HOPS complex and the ERM (ezrin, radixin, moesin) proteins is required for the delivery of EGF receptor (EGFR) to lysosomes. Inhibiting either ERM proteins or the HOPS complex leads to the accumulation of the EGFR into early endosomes, delaying its degradation.

Regulated entity: SUN2
Identifier: Q9UH99
Protein name: SUN domain-containing protein 2